CsoR - Corynebacteriaceae
Corynebacteriaceae, RegPrecise 3

Biological process: Copper resistance
Effector: Copper ion, (Cu+)
Regulator family: CsoR
Regulator type: Transcription factor
Regulation mode: repressor
Genomes: Corynebacterium efficiens YS-314 (2 genes); Corynebacterium glutamicum ATCC 13032 (4 genes); Corynebacterium jeikeium K411 (4 genes); Corynebacterium aurimucosum ATCC 700975 (2 genes); Corynebacterium amycolatum SK46 (3 genes); Corynebacterium kroppenstedtii DSM 44385 (5 genes)
Most common sites: ATACCCCCCAGGGGTAT, ATACCCCATAGGGGTAT, ATACCCCTAGGGGGTAT, ATACCCCCAGGGGGTAT, ATACCCCCTGGGGGTAT, ATACCCCCTAGGGGTAT

Regulated gene orthologs, most conserved first:
- copA (Copper-translocating P-type ATPase (EC 3.6.3.4)): 6 of 6 genomes (CE0407, cg0464, jk0638, cauri_2434, CORAM0001_1739, ckrop_2048)
- csoR (Copper resistance transcriptional regulator CsoR, CsoR family): 5 of 6 genomes (CE0406, cg0463, jk0639, CORAM0001_1738, ckrop_2047)
- copY (Copper insertion chaperone and transporter component): 3 of 6 genomes (cg3282, jk1430, ckrop_1942)
- copB (Copper-translocating P-type ATPase (EC 3.6.3.4)): 3 of 6 genomes (cg3281, jk1429, ckrop_1943)
- copZ (Copper insertion chaperone and transporter component): 3 of 6 genomes (cauri_2433, CORAM0001_1740, ckrop_2049)
